Pyridoxal 5'-phosphate salvage in Psychrobacter arcticus (strain DSM 17307 / VKM B-2377 / 273-4)

Class: Cofactor metabolism

Sub-pathway: pyridoxal 5'-phosphate from pyridoxamine 5'-phosphate
Step 1 of 1: Pyridoxine/pyridoxamine 5'-phosphate oxidase, gene pdxH (Psyc_1358), UniProt Q4FS02, EC 1.4.3.5
  pyridoxamine 5'-phosphate + O2 + H2O = pyridoxal 5'-phosphate + H2O2 + NH4(+) [RHEA:15817]
  pyridoxine 5'-phosphate + O2 = pyridoxal 5'-phosphate + H2O2 [RHEA:15149]
  Cofactors: FMN
  Function: Catalyzes the oxidation of either pyridoxine 5'-phosphate (PNP) or pyridoxamine 5'-phosphate (PMP) into pyridoxal 5'-phosphate (PLP).
  Evidence for the pathway: by sequence model

Sub-pathway: pyridoxal 5'-phosphate from pyridoxine 5'-phosphate
Step 1 of 1: Pyridoxine/pyridoxamine 5'-phosphate oxidase, gene pdxH (Psyc_1358), UniProt Q4FS02, EC 1.4.3.5
  pyridoxamine 5'-phosphate + O2 + H2O = pyridoxal 5'-phosphate + H2O2 + NH4(+) [RHEA:15817]
  pyridoxine 5'-phosphate + O2 = pyridoxal 5'-phosphate + H2O2 [RHEA:15149]
  Cofactors: FMN
  Function: Catalyzes the oxidation of either pyridoxine 5'-phosphate (PNP) or pyridoxamine 5'-phosphate (PMP) into pyridoxal 5'-phosphate (PLP).
  Evidence for the pathway: by sequence model
